Lidocaine <=> Monoethylglycinexylidide
KEGG reaction R08293

## Equation
Lidocaine <=> Monoethylglycinexylidide

## Compounds
- Lidocaine (C07073, C14H22N2O)
- Monoethylglycinexylidide (C16561, C12H18N2O)

## Substrate-product pairs
- Lidocaine / Monoethylglycinexylidide (RC01349)

## Pathways
- Drug metabolism - cytochrome P450 (map00982)

## Enzymes
- unspecific monooxygenase (EC 1.14.14.1)
- (EC 1.14.14.-)

## Orthologs
- cytochrome P450 family 1 subfamily A2 (CYP1A2, K07409): human CYP1A2
- cytochrome P450 family 3 subfamily A4 (CYP3A4, K17689): human CYP3A4

## Comment
- CYP1A2, CYP3A4
- incomplete reaction
